A schematic depicting the potential involvement of MALAT1 in regulating inflammation through epigenetic mechanisms in diabetic retinopathy
MALAT1: An Epigenetic Regulator of Inflammation in Diabetic Retinopathy. Saumik Biswas, et al. Sci Rep. 2018;8:6526. PMC5916949, F6

A schematic depicting the potential involvement of MALAT1 in regulating inflammation through epigenetic mechanisms in diabetic retinopathy. Based on our findings, we present a diagram for MALAT1 in potentially regulating inflammation by independent and dependent pathways in DR. In the independent pathways, indicated by ‘1’, DNA methylation regulates the transcriptional status of MALAT1 and if the actions of DNA methyltransferases are hindered, MALAT1 RNA expressions will increase. Following upregulation, MALAT1 can recruit PRC2 to the promoters of anti-inflammatory genes and epigenetically repress these targets, which will subsequently allow for heightened transcription of inflammatory genes. On the contrary, in the dependent pathway (indicated by ‘2.’), the MALAT1 transcript and MALAT1 gene may directly interact with inflammatory transcripts and inflammatory genes, respectively, to ultimately provoke a greater inflammatory response (Me = methylation; EZH2 + SUZ12 + EED + RBAP48 = PRC2 complex components; (+) and (−) = feedback loop; 1. = Indirect effect of MALAT1 on inflammation via DNA methylation and PRC2 pathways; and 2. = Direct effect of MALAT1 gene activity on inflammation and vice versa).

Possible Homo sapiens genes, matched automatically to the figure's text: SUZ12, EED, EZH2, MALAT1
